COQ9 (SGD:S000004191)
Organism: Saccharomyces cerevisiae S288C
Type: Gene Ontology causal activity model

Annotated activities:
- COQ9 acts in ubiquinone biosynthetic process [PMID 16027161, PMID 17391640]
- COQ9 has no recorded molecular function [GO_REF:0000015]
Other statements:
- COQ9 (located in mitochondrial inner membrane) [PMID 16027161]
- COQ9 (located in mitochondrion) [PMID 14576278]